A compound

Properties:
* Formula: C17H34N4O10
* Exact mass: 454.2275
* Mol weight: 454.47

Reactions:
* 3''-Oxogentamicin A2 + L-Glutamate <=> this compound + 2-Oxoglutarate (R11291, EC 2.6.1.-)
* S-Adenosyl-L-methionine + this compound <=> S-Adenosyl-L-homocysteine + Gentamicin A (R11292, EC 2.1.1.-)

Pathways:
* Neomycin, kanamycin and gentamicin biosynthesis (map00524)
* Biosynthesis of secondary metabolites (map01110)

This compound is 3''-Amino-3''-deoxygentamicin A2.
KEGG compound C21266
Also called: 3''-Demethyl-gentamicin A

Cross-references:
* PubChem: 315661365
* PDB-CCD: 7XP[PDBj]
